Pathway figure: Metabolic pathway of ethanol biosynthesis in Clostridium ljungdahlii
Paper: Energy Conservation and Carbon Flux Distribution During Fermentation of CO or H2/CO2 by Clostridium ljungdahlii. Hai-Feng Zhu, et al. Front Microbiol. 2020;11:416. PMC7092622, F1

Caption: Metabolic pathway of ethanol biosynthesis in Clostridium ljungdahlii. Pta, phosphotransacetylase; Ack, acetate kinase; AdhE, aldehyde/alcohol dehydrogenase; AOR, acetaldehyde:ferredoxin oxidoreductase; PFOR, pyruvate:ferredoxin oxidoreductase; LdhA, lactate dehydrogenase; ALDC, acetolactate decarboxylase; 23BDH, 2,3-butanediol dehydrogenase; CODH, carbon monoxide dehydrogenase; HD, hydrogenase; Fdred, reduced ferredoxin; Fdox, oxidized ferredoxin; Nfn, electron-bifurcating and ferredoxin-dependent transhydrogenase; Rnf complex, membrane-associated and energy-conserving reduced ferredoxin:NAD+ oxidoreductase; Rnf-ATPase system: a system of two enzyme complexes in which Rnf complex generates a proton gradient across the membrane by the oxidation of Fdred with NAD+; ATPase complex, consumes the proton gradient and phosphorylates ADP to ATP in the cytoplasm; AdhE pathway, ethanol formation by AdhE catalysis; AOR pathway, AOR participates in acetate and ethanol formation.
